MNXR194405: reaction in the MetaNetX namespace

Reaction: chrodrimanin C (MNXM1119463) + 2-oxoglutarate (MNXM1368744) + O2 (MNXM735438) = verruculide A (MNXM1119464) + CO2 (MNXM13) + succinate (MNXM25) + H2O (WATER)
Mass and charge balanced.
Compounds:
- chrodrimanin C (MNXM1119463; chebi:156412), C25H32O5, charge 0, SMILES C[C@@H]1CC2=C3C[C@H]4[C@@]5(C)CCC(=O)C(C)(C)[C@@H]5CC[C@]4(C)OC3=CC(O)=C2C(=O)O1
- 2-oxoglutarate (MNXM1368744; chebi:16810), C5H4O5, charge -2, SMILES O=C([O-])CCC(=O)C(=O)[O-]
- O2 (MNXM735438; chebi:15379), O2, charge 0, SMILES O=O
- verruculide A (MNXM1119464; chebi:156413), C25H30O5, charge 0, SMILES C[C@@H]1CC2=C3C[C@H]4[C@@]5(C)C=CC(=O)C(C)(C)[C@@H]5CC[C@]4(C)OC3=CC(O)=C2C(=O)O1
- CO2 (MNXM13; chebi:16526), CO2, charge 0, SMILES O=C=O
- succinate (MNXM25; chebi:30031), C4H4O4, charge -2, SMILES O=C([O-])CCC(=O)[O-]
- H2O (WATER; mnx:WATER), H2O, charge 0, SMILES [H]O[H]

The same reaction in each source database:
- Rhea 65300: chrodrimanin C + 2-oxoglutarate + O2 = verruculide A + succinate + CO2 + H2O
